Spiroxamine: biotransformation pathway (enviPath, EAWAG-SOIL)

Spiroxamine was degraded in soil via dealkylation of the amine moiety forming KWG 4168- despropyl (M02) (maximum formation 9.2 %, at four following sampling times above 5 %) and KWG 4168-desethyl (M01) (maximum formation 7.9 %, at four following sampling times above 5 %). Both metabolites were present in relatively similar quantities and were decreasing after approximately 1-2 months. The high amount of carbon dioxide representing the final degradation product indicated mineralisation of spiroxamine in soil. The pattern of identified and unknown radiolabelled compounds revealed a permanent degradation of spiroxamine and of KWG 4168-despropyl (M02) and KWG 4168-desethyl (M01) leading to only minor intermediates. Bound residues were formed immediately after application but they were also degradable and reached a maximum at approximately day 88.